Enzyme: 3-isopropylmalate dehydratase
EC 4.2.1.33
Class: Lyases > Carbon-oxygen lyases > Hydro-lyases
Systematic name: (2R,3S)-3-isopropylmalate hydro-lyase (2-isopropylmaleate-forming)
Also called: (2R,3S)-3-isopropylmalate hydro-lyase; beta-isopropylmalate dehydratase; isopropylmalate isomerase; alpha-isopropylmalate isomerase; 3-isopropylmalate hydro-lyase

Reaction
(2R,3S)-3-isopropylmalate = (2S)-2-isopropylmalate (overall reaction)
(1a) (2R,3S)-3-isopropylmalate = 2-isopropylmaleate + H2O
(1b) 2-isopropylmaleate + H2O = (2S)-2-isopropylmalate

Reactions in KEGG
(2R,3S)-3-Isopropylmalate <=> alpha-Isopropylmalate (R10170)
(2R,3S)-3-Isopropylmalate <=> 2-Isopropylmaleate + H2O (R04001)
alpha-Isopropylmalate <=> 2-Isopropylmaleate + H2O (R03968)

Substrates
(2R,3S)-3-isopropylmalate; 2-isopropylmaleate; H2O

Products
(2S)-2-isopropylmalate; 2-isopropylmaleate; H2O

Pathways
Valine, leucine and isoleucine biosynthesis (map00290)
Metabolic pathways (map01100)
Biosynthesis of secondary metabolites (map01110)

Comment
Forms part of the leucine biosynthesis pathway. The enzyme brings about the interconversion of the two isomers of isopropylmalate. It contains an iron-sulfur cluster.

Orthologs
3-isopropylmalate/(R)-2-methylmalate dehydratase large subunit (leuC, IPMI-L, K01703): Arabidopsis IIL1; E. coli leuC
3-isopropylmalate dehydratase (LEU1, K01702): budding yeast LEU1
3-isopropylmalate/(R)-2-methylmalate dehydratase small subunit (leuD, IPMI-S, K01704): Arabidopsis AT2G43090; E. coli leuD
3-isopropylmalate/methylthioalkylmalate dehydratase small subunit (MAM-IS, IPMI2, K21359): Arabidopsis IPMI2, IPMI1

History
EC 4.2.1.33 created 1972, modified 1976, modified 2012

References
GROSS SR et al. THE BIOSYNTHESIS OF LEUCINE. II. THE ENZYMIC ISOMERIZATION OF BETA-CARBOXY-BETA-HYDROXYISOCAPROATE AND ALPHA-HYDROXY-BETA-CARBOXYISOCAPROATE. Biochemistry 2:1046-52 (1963) PMID:14087357
CALVO JM et al. THE ABSOLUTE CONFIGURATION OF ALPHA-HYDROXY-BETA-CARBOXYISOCAPROIC ACID (3-ISOPROPYLMALIC ACID), AN INTERMEDIATE IN LEUCINE BIOSYNTHESIS. Biochemistry 19:2024-7 (1964) PMID:14269331
Cole FE et al. Absolute configuration of alpha isopropylmalate and the mechanism of its conversion to beta isopropylmalate in the biosynthesis of leucine. Biochemistry 12:3346-50 (1973) PMID:4270046
Jang S and Imlay JA. Micromolar intracellular hydrogen peroxide disrupts metabolism by damaging iron-sulfur enzymes. J Biol Chem 282:929-37 (2007) PMID:17102132
